Polypeptide chain elongation in Polaromonas naphthalenivorans (strain CJ2)

Class: Protein biosynthesis

Member: Elongation factor P, gene efp (Pnap_1625), UniProt A1VMR1
  Location: Cytoplasm
  Function: Involved in peptide bond synthesis. Stimulates efficient translation and peptide-bond synthesis on native or reconstituted 70S ribosomes in vitro. Probably functions indirectly by altering the affinity of the ribosome for aminoacyl-tRNA, thus increasing their reactivity as acceptors for peptidyl transferase.
  Evidence for the pathway: by sequence model
